# TFAP2B
Organism: Homo sapiens
Identifier: Q92481
Protein name: Transcription factor AP-2-beta

Regulation collected from pathway and interaction resources:
UBE2I (SUMO-conjugating enzyme UBC9) acts on TFAP2B [HPRD, HPRD-phos, SPIKE; PMID 12072434, 17145710]
PRKD1 (Serine/threonine-protein kinase D1) inhibits TFAP2B [REACH, SIGNOR, Sparser; PMID 31492751]
hsa-miR-874-3p targets the mRNA of TFAP2B [miRTarBase; PMID 32067207]
Sumoylation at Lys21 by UBE2I [HPRD; PMID 12072434]
Phosphorylation at Ser258 by PRKD1 [REACH, SIGNOR, Sparser; PMID 31492751]
Phosphorylation at Ser277 by PRKD1 [REACH, SIGNOR, Sparser; PMID 31492751]
Binding partners, no direction known: CITED2 [HINT, Lit-BM-17, SPIKE; PMID 11744733, 12586840, 17145710]; H2AC6 [HPRD, SPIKE; PMID 16169070]; VPS11 [HPRD, SPIKE; PMID 16169070]; YEATS4 [HPRD, Lit-BM-17; PMID 16698963]

Intercellular roles and location: intracellular